Hyperlipidemia
KEGG disease H01635
Category: Endocrine and metabolic disease

Dyslipidemia is a condition characterized by either an increase or decrease in concentration of lipids in the blood. Hyperlipidemia, which refers to an increase in cholesterol, triglyceride (TG), or both, is the most common form of dyslipidemia. Hyperlipidemias can be classified as familial (also called primary) caused by an inherited gene mutation, or acquired (also called secondary) when resulting from underlying disorders that lead to alterations in plasma lipid and lipoprotein metabolism. The causes of acquired hyperlipidemia include dietary, alcohol intake, oral contraceptives, diabetes mellitus, and pharmacological agents (e.g., retinoic acid derivatives, steroids, and beta-blockers). Familial hyperlipidemias are classified according to the Fredrickson classification (hyperlipoproteinemia types I to V) which is based on lipoprotein analyses by electrophoresis or ultracentrifugation. It was later adopted by the World Health Organization (WHO). Hyperlipidemias are also classified according to which types of lipids are elevated. Hypercholesterolemia, hypertriglyceridemia, and combined hyperlipidemia refer to elevations involving the major cholesterol-rich lipoproteins (LDL), triglyceride-rich lipoproteins (VLDL), and both, respectively.

[Genes]
(Hyperlipoproteinemia type 1) APOC2 (apolipoprotein C2)
(Hyperlipoproteinemia type 1,2) LPL (lipoprotein lipase)
(Hyperlipoproteinemia type 2) LDLR (low density lipoprotein receptor)
(Hyperlipoproteinemia type 5) APOA5 (apolipoprotein A5)

[Networks]
APOB-LDLR signaling (nt06320)

[Drugs]
Niacin
Simvastatin
Lovastatin
Pravastatin sodium
Fluvastatin sodium
Atorvastatin calcium
Atorvastatin calcium propylene glycol solvate
Pitavastatin calcium
Pitavastatin magnesium
Gemfibrozil
Fenofibrate
Choline fenofibrate
Cholestyramine resin
Colestipol hydrochloride
Colesevelam hydrochloride
Ezetimibe
Evolocumab
Alirocumab
Niacin and lovastatin
Ezetimibe and simvastatin
Amlodipine besilate and atorvastatin calcium
Ezetimibe and rosuvastatin
Fenofibric acid

[Subgroups]
Familial hypercholesterolemia
Familial combined hyperlipidemia
Hyperlipoproteinemia type IIa
Hyperlipoproteinemia, type III
Primary hyperchylomicronemia
Hypertriglyceridemia

[Classification]
Human diseases in ICD-11 classification > 05 Endocrine, nutritional or metabolic diseases > Metabolic disorders > Disorders of lipoprotein metabolism or certain specified lipidaemias > 5C80  Hyperlipoproteinaemia
Pathway-based classification of diseases > Endocrine system > nt06320  APOB-LDLR signaling

[Cross-references]
ICD-11: 5C80
ICD-10: E78
MeSH: D006949
OMIM: 238600 207750 143890 144250 144650

[References]
Alwaili K et al. Approach to the diagnosis and management of lipoprotein disorders. Curr Opin Endocrinol Diabetes Obes 16:132-40 (2009) doi:10.1097/MED.0b013e328329135a
Beaumont JL et al. Classification of hyperlipidaemias and hyperlipoproteinaemias. Bull World Health Organ 43:891-915 (1970) PMID:4930042
Havel RJ. Classifications of the hyperlipidemias. Annu Rev Med 28:195-209 (1977) PMID:193431
